A glycan

## Properties
Mass: 1721.5
Composition: (GlcNAc)2 (Man)8

The glycan described above: (GlcNAc)2 (Man)8
KEGG glycan G00272

## References
Fu D et al. A detailed structural characterization of ribonuclease B oligosaccharides by 1H NMR spectroscopy and mass spectrometry. Carbohydr Res 261:173-86 (1994) PMID:7954510
Takayanagi T et al. Novel structures of N-linked high-mannose type oligosaccharides containing alpha-D-galactofuranosyl linkages in Aspergillus niger alpha-D-glucosidase. Carbohydr Res 256:149-58 (1994) PMID:8194071
Guerardel Y et al. The nematode Caenorhabditis elegans synthesizes unusual O-linked glycans: identification of glucose-substituted mucin-type O-glycans and short chondroitin-like oligosaccharides. Biochem J 357:167-82 (2001) PMID:11415447
Cipollo JF et al. The fine structure of Caenorhabditis elegans N-glycans. J Biol Chem 277:49143-57 (2002) PMID:12361949
